fgfr1a (ZFIN:ZDB-GENE-980526-255)
Organism: Danio rerio
Type: Gene Ontology causal activity model

Annotated activities:
- fgfr1a has fibroblast growth factor receptor activity [direct assay: PMID 15221377]
- fgfr1a acts causally upstream of or within liver development [mutant phenotype: PMID 17507405]
- fgfr1a acts causally upstream of or within anatomical structure homeostasis [mutant phenotype: PMID 18701543]
- fgfr1a acts causally upstream of or within posterior lateral line development [mutant phenotype: PMID 19000839]
- fgfr1a acts causally upstream of or within dorsal/ventral pattern formation [mutant phenotype: PMID 15151985]
- fgfr1a acts causally upstream of or within fibroblast growth factor receptor signaling pathway [direct assay: PMID 15221377]
- fgfr1a acts causally upstream of or within cardiac muscle tissue development [mutant phenotype: PMID 18045840]
- fgfr1a acts causally upstream of or within negative regulation of endodermal cell fate specification [genetic interaction: PMID 16672336]
- fgfr1a acts causally upstream of or within post-anal tail morphogenesis [genetic interaction: PMID 19733072]
- fgfr1a acts causally upstream of or within olfactory placode morphogenesis [mutant phenotype: PMID 24427155]
- fgfr1a acts causally upstream of or within response to ethanol [direct assay: PMID 23800254]
- fgfr1a acts causally upstream of or within olfactory nerve formation [mutant phenotype: PMID 24427155]
- fgfr1a acts causally upstream of or within fin regeneration [mutant phenotype: PMID 18701543]
- fgfr1a acts causally upstream of or within skin morphogenesis [mutant phenotype: PMID 19733072]
Other statements:
- fgfr1a (located in plasma membrane) [sequence similarity: PMID 15221377]